DAZL: pathway-derived functional interactions
Reactome functional interaction network. Organism: Homo sapiens.

- DAZL is acted on by [expression control] FOXA1.